CD40-mediated NFKB activation in B cells is increased in multiple sclerosis and modulated by therapeutics
CD40-mediated NFκB activation in B cells is increased in multiple sclerosis and modulated by therapeutics. Ding Chen, et al. J Immunol. ;197(11):4257-4265. PMC5312703, F7

CD40-CD40L interaction recruits TRAFs (TRAF2, 3, 5 and 6) which bind to the CD40 cytoplasmic domain and mediates the activation of multiple signaling pathways including canonical and non-canonical NFκB pathways, PI3K pathway, as well as phosphorylation of MAP kinases including P38, ERK and JNK. For canonical NFκB activation, TRAF2 or TRAF6 mediates signaling activation and phosphorylates the subunits (IKKα, IKKβ and IKKγ) in the IKK complex, which further induces the phosphorylation of IκB. The phosphorylation of IκB induces its degradation and this process leads to phosphorylation and nuclear translocation of NFκB, where it acts as a transcription activator. In normal B cells (left), the CD40 signaling plays an essential role in B cell proliferation, survival and cytokine production. In B cells of RRMS patients (right), we found enhanced CD40-mediated canonical NFκB signaling while the MAPK pathway remains unaffected. A prediction of the model is that dysregulation of CD40-mediated NFκB signaling leads to the hyper-proliferation of MS B cells upon CD40 engagement as we described previously. In addition, our data points to the potential of therapeutic interventions including Avonex/Cellcept combination therapy and GA therapy to correct this signaling dysregulation.

Text mining of the figure suggests these Homo sapiens genes: IKBKG, MAPK3, MAP2K3, MAPK12, MAPK1, IKBKB, MAP2K7, MAPK10, MAPK8, MAP2K5, MAPK11, MAPK13, MAP2K4, EIF2AK3, CD40LG, IFNA1, MAP2K6, MAPK9, MAPK14, CD40
